Flavonoid-Mediated Suppression of Tumor Angiogenesis: Roles of Ang-Tie/PI3K/AKT
Flavonoid-Mediated Suppression of Tumor Angiogenesis: Roles of Ang-Tie/PI3K/AKT. Shallu Saini, et al. Pathophysiology. 2024 Dec;31(4). PMC11503374, F3

Ang-Tie2 Signaling pathway [53]

Text mining of the figure suggests these Homo sapiens genes: ANGPT2, VPS51, TEK, ANGPT1, TM7SF2, MAPK1, MAPK3, MAPK11, MAPK12, MAPK13, MAPK14, MAPK8, MAPK9, MAPK10, KRAS, HRAS, NRAS, GRB2, NFKB1, CUX1, SART3, AKT1, AKT2, AKT3, PIK3R1, PIK3R2, ARHGEF7, CBFA2T2, PPP1R13B, PPP1R12C, DYM, RBFOX1
